Vmn1r87 (MGI:MGI:2159698)
GO-CAM causal activity model. Organism: Mus musculus.

Annotated activities:
- Vmn1r87 acts causally upstream of or within response to pheromone [sequence similarity: PMID 11802169]
- Vmn1r87 has pheromone binding [sequence similarity: PMID 11802169]
- Vmn1r87 has pheromone receptor activity [sequence similarity: PMID 11802169]
Other statements:
- Vmn1r87 (located in plasma membrane) [sequence similarity: PMID 11802169]